MNXR199733: reaction in the MetaNetX namespace

Reaction: acetoacetyl-[ACPI domain within CurA polyketide synthase] (MNXM1562671) + acetyl-[CurB acyl-carrier protein] (MNXM1562677) + H2O (WATER) = holo [CurB acyl-carrier protein] (MNXM1562828) + (S)-3-hydroxy-3-methylglutaryl-[ACPI domain within CurA polyketide synthase] (MNXM1562900) + H(+) (MNXM1)
Mass and charge balanced.
EC numbers: 2.3.3.g

The same reaction in each source database:
- MetaCyc RXN-23040: acetyl-[CurB acyl-carrier protein] + acetoacetyl-[ACPI domain within CurA polyketide synthase] + H2O => (S)-3-hydroxy-3-methylglutaryl-[ACPI domain within CurA polyketide synthase] + holo [CurB acyl-carrier protein] + H+
